EGF (epidermal growth factor)
Homo sapiens, CollecTRI2

Regulator class: other regulator or complex
Content: signed links from curated resources and from text mining of abstracts (ExTRI2); counts in brackets are statements of an increase or a decrease

Activated targets (3):
- HBA1 (hemoglobin subunit alpha 1): SIGNOR (2 up, 0 down); PMID 9168989
- HBB (hemoglobin subunit beta): SIGNOR (2 up, 0 down); PMID 9168989
- MED1 (mediator complex subunit 1): GOA

Targets with no sign in the literature, given a positive sign by the database's default rules (1):
- STAT1 (signal transducer and activator of transcription 1): TRRUST; PMID 11939722
